Text mining of the figure suggests these Homo sapiens genes: BMP4, NCS1, PI4KB, ARF1

Caption: Proposed model for functional interaction between Ncs-1a, Pi4kβ, and Arf1 in trafficking and secretion. Dan, Bmp4, and HA are secreted molecules that contribute to proper semicircular canal development and are predicted to require the action of an Ncs-1/Pi4kb/Arf1 signaling pathway for their secretion. Bold arrows indicate activation, whereas the bold T indicates inhibition, of this signaling pathway. Thin arrows indicate directional flow of vesicles or proteins.
Paper: Proteomic and functional analysis of NCS-1 binding proteins reveals novel signaling pathways required for inner ear development in zebrafish. Jessica A Petko, et al. BMC Neurosci. 2009;10:27-27. PMC2679751, F7
Pathway figure: Proposed model for functional interaction between Ncs-1a, Pi4kB, and Arf1 in trafficking and secretion
